Biochemical coupling
Mechanotransduction in osteogenesis. Sarah Stewart, et al. Bone Joint Res. 2020 Jan;9(1):1-14. PMC7229304, F3

Biochemical coupling. Mechanosensors: a) Transmembrane proteins termed ‘integrins’ form focal adhesions with linker proteins, stimulating kinase pathways. b) Voltage-sensitive calcium (Ca2+) channels stimulate influx of calcium into the cell. c) Hexagonal connexins allow for efflux of newly synthesized prostaglandin 2 (PGE2), and their presence is upregulated by PGE2 via connexin 43 (Cx43). d) Primary cilia regulate bone cell function in response to fluid shear stress through calcium ion influx (activating signal transducer and activators of transcription (STAT) signalling pathways) and prostaglandin release. e) Cadherins span the cell membrane and dissociate with β-catenin in response to fluid shear stresses. Signal transduction pathways: f) Kinase pathways are activated by integrins and intracellular calcium release, resulting in upregulation of osteogenic transcription factors including runt-related transcription factor 2 (Runx2) and Osterix (OSX). g) An influx of calcium ions stimulates PGE2 synthesis via adenosine triphosphate (ATP), and activates kinase pathways. h) The wingless integrated (Wnt) signalling pathway is activated following dissociation of β-catenin from cadherin receptors. Accumulation and translocation of β-catenin to the cell nucleus stimulates upregulation of RUNX2. Akt, protein kinase B; ERK, extracellular signal-related kinase; FAK, focal adhesion kinase; MAPK, mitogen-activated protein kinase; OPG, osteoprotegerin; OPN, osteopontin; PKA, protein kinase A.
